carboxyatractyloside
Rattus norvegicus, Comparative Toxicogenomics Database, MeSH C003853

Carboxyatractyloside binds to protein:
- Slc25a4 (PMID 18667415)

Interactions in context:
- carboxyatractyloside inhibits the reaction [oxophenylarsine binds to SLC25A4 protein] (PMID 18667415)

Effects on cell and tissue processes:
- carboxyatractyloside results in decreased ATP generation from ADP, in Liver, Mitochondria (PMID 24008156)
- dibenzofuran inhibits the reaction [carboxyatractyloside results in decreased ATP generation from ADP], in Liver, Mitochondria (PMID 24008156)
- carboxyatractyloside results in increased positive regulation of mitochondrial membrane permeability, in Liver, Mitochondria (PMID 24008156)
- dibenzofuran inhibits the reaction [carboxyatractyloside results in increased positive regulation of mitochondrial membrane permeability], in Liver, Mitochondria (PMID 24008156)
- carboxyatractyloside inhibits the reaction [[Myristic Acid co-treated with Glutamic Acid co-treated with malic acid] affects regulation of mitochondrial membrane potential], in Muscle, Skeletal, Mitochondria (PMID 31629068)
